Organism: Equus caballus (Horse)

Member: Hexokinase-2, gene HK2, UniProt A2PYL6, EC 2.7.1.1
  a D-hexose + ATP => a D-hexose 6-phosphate + ADP + H(+) [RHEA:22740]
  D-fructose + ATP => D-fructose 6-phosphate + ADP + H(+) [RHEA:16125]
  D-glucose + ATP => D-glucose 6-phosphate + ADP + H(+) [RHEA:17825]
  Regulation: Hexokinase activity is specifically inhibited by 2,6-disubstituted glucosamines.
  Location: Mitochondrion outer membrane; Peripheral membrane protein. Cytoplasm, cytosol
  Evidence for the pathway: by similarity

Pathway: hexose metabolism (carbohydrate metabolism) in Equus caballus (Horse).
